Organism: Homo sapiens
Source: CORUM
Purification: molecular sieving
Reference: PMID 12794186

Subunits (5):
- APH1A (aph-1A gamma-secretase subunit): Gamma-secretase subunit APH-1A
- DLL1 (delta like canonical Notch ligand 1): Delta-like protein 1
- NCSTN (nicastrin): Nicastrin
- PSEN1 (presenilin 1): Presenilin-1
- PSENEN (presenilin enhancer, gamma-secretase subunit): Gamma-secretase subunit PEN-2

Complex: Gamma-secretase-Delta1 complex
Functions: Notch signaling pathway
